benz(a)anthracene
Odontophoridae, Comparative Toxicogenomics Database, MeSH C030935

Benz(a)anthracene results in increased expression of protein:
- CYP1A1 (PMID 8812189)
